One subsystem of OptFlux repository model iJK849, a genome-scale metabolic model of an organism that the file does not name: 1 reaction.

1. aconitase
   cit <=> isocit  (mitochondrion)

Subsystem: TCA, glyoxylate, C-fixation